Fmnl3: innate immunity interactions
Curated in InnateDB. Organism: Mus musculus.

Eed interacts with Fmnl3 (physical association). coimmunoprecipitation, stem cell, embryo, PMID 24457600; affinity chromatography technology, PMID 24457600